fatty acid biosynthesis initiation (type II)

Organisms with evidence: Arabidopsis thaliana col, Brassica napus, Cuphea wrightii, Escherichia coli K-12 substr. MG1655, Pisum sativum, Pseudomonas aeruginosa PAO1
Source: MetaCyc

Identifier: PWY-4381
Synonyms: de novo fatty acid biosynthesis, initial reactions; fatty acid biosynthesis initiation (bacteria and plants)
Pathway class: Fatty Acid Biosynthesis Initiation
Part of: superpathway of fatty acid biosynthesis initiation; superpathway of fatty acid biosynthesis II (plant); superpathway of fatty acids biosynthesis (E. coli)
Linked pathways: an acetoacetyl-[acp] -> palmitate biosynthesis II (type II fatty acid synthase) -> fatty acid elongation -- saturated; acetyl-CoA -> pyruvate decarboxylation to acetyl CoA I
Expected taxonomic range: Viridiplantae; Bacteria
Key reactions: beta-ketoacyl-ACP synthase
References: PMID 10629181, 1328217, 17112527, 12654921, 11094259, 10446384, 15952903, 14660674, 22753059, 12882974

Summary:
General Background

Fatty acids are key building blocks for the phospholipid components of cell membranes and are determinants of intracellular communication, in the form of lipid second messengers [PMID 11094259], and fatty acyl moieties of proteins that modify their location and function [PMID 10446384].

There are two basic types of fatty acid (FAS) biosynthesis mechanisms. The type I system is found in mammals and lower eukaryotes. The mammalian system consists of a single gene product that contains all of the reaction centers required to produce a fatty acid (see fatty acid synthase from Homo sapiens), while the system of lower eukaryotes (such as yeast) consists of two genes, whose polypeptide products combine to form a multifunctional complex (see fatty acid synthase from Saccharomyces cerevisiae).

Type II systems are found in bacteria, plants [PMID 15952903], parasites of the Apicomplexa phylum [PMID 17112527] and mitochondria [PMID 12882974, 12654921]. The reactions in these systems are catalyzed by a series of individual soluble proteins that are each encoded by a discrete gene, and the pathway intermediates are transferred between the enzymes as thioesters of a holo-[acyl-carrier protein].

The best studied pathway is that of Escherichia coli K-12, from which all the enzymes have been purified and crystalized. In plants fatty acid synthesis occurs mainly in plastids of leaf mesophyll cells, seeds, and oil-accumulating fruits. Although most of the synthesis occurrs in plastids, it has been shown that mitochondria are also capable of synthesizing fatty acids [PMID 14660674].

Fatty acid biosynthesis starts with an initiation sequence that produces an acetoacetyl-[acp], an activated molecule that is used for subsequent elongation reactions, which ultimately produce the final fatty acid products. This pathway describes only the initiation sequnce, subsequent elongation reactions are described in the pathways fatty acid elongation -- saturated and (5Z)-dodec-5-enoate biosynthesis.

About This Pathway

Escherichia coli K-12 has several different routes in which it can produce acetoacetyl-ACP, and this pathway describes the major route. In it, one acetyl-CoA molecule is converted to malonyl-CoA, which is then activated to a malonyl-[acp] that is condensed with a second acetyl-CoA molecule to form an acetoacetyl-[acp].

The first enzyme in this pathway, acetyl-CoA carboxylase, is the controlling point for the flux of carbon into lipids. It is a biotin-containing multi-enzyme complex with two activities, biotin carboxylase and acetyl-CoA carboxyltransferase, catalyzing two half reactions that combined condense hydrogen carbonate with acetyl-CoA to yield malonyl-CoA. Further discussion of this enzyme is available in the pathway biotin-carboxyl carrier protein assembly. In plants this reaction is catalyzed by the plastidic heteromeric acetyl-CoA carboxylase. A second, homomeric form of the enzyme is cytosolic and is involved in very-long-chain fatty acid biosynthesis and synthesis of flavonoids.

The malonyl-CoA is next attached to a holo-[acyl-carrier protein] by the enzyme malonyl-CoA-ACP transacylase.

The last step of the pathway, the condensation of a second acetyl-CoA with malonyl-[acp], is carried out by the condensing enzyme β-ketoacyl-ACP synthase (KAS). Escherichia coli K-12, as well as most plants, has three β-ketoacyl-ACP synthases: KASI, KASII and KASIII, encoded by fabB, fabF and fabH, respectively. KASIII is the key enzyme in the initiation of fatty acids biosynthesis. It selectively catalyzes the formation of acetoacetyl-ACP and specifically uses CoA thioesters rather than acyl-ACP as the primer. The products tend to be shorter than the products of KASI and II, which are involved primarily in elongation reactions. Unlike the other two enzymes, KASIII cannot participate in the terminal elongation steps of fatty acid biosynthesis [PMID 15952903].

It should be noted that in some bacteria, including Pseudomonas aeruginosa PAO1, a different enzyme, encoded by the fabY gene, catalyzes the condensation of acetyl-CoA with malonyl-[acp] [PMID 22753059].

KASIII is inhibited by long-chain acyl-ACPs, indicating a role in feedback regulation of fatty acid synthesis. Since it catalyzes the first condensation step in fatty acid synthesis, it is able to control the rate of fatty acid initiation.

The substrate specificity of KASIII is a major determining factor in membrane fatty acid composition of an organism. In Escherichia coli the enzyme is highly selective for acetyl-CoA, and thus only straight-chain fatty acids are produced in this organism. In many gram-positive bacteria, such as Bacillus subtilis, the enzyme prefers branched-chain acyl-CoA substrates derived from amino acid metabolism, leading to the production of primarily iso- and anteisobranched fatty acids [PMID 10629181].

Other potential routes for fatty acid biosynthesis initiation in Escherichia coli K-12 are described in fatty acid biosynthesis initiation II and fatty acid biosynthesis initiation III.

Steps:
1. acetyl-CoA + a [carboxyl-carrier protein dimer]-N6-carboxybiotinyl-L-lysine => malonyl-CoA + a [biotin carboxyl-carrier-protein dimer]-N6-biotinyl-L-lysine (EC 2.1.3.15; RXN0-5055)
   enzyme: acetyl-CoA carboxylase [Arabidopsis thaliana], encoded by ACCD (AtCg00500) + CAC3 (At2g38040); located in chloroplast
   enzyme: biotin carboxylase [Homo sapiens], encoded by ACC2 (O00763); located in membrane, mitochondrion, nucleus, cytoplasm
   enzyme: acetyl/propionyl-coa carboxylase alpha chain [Mycobacterium tuberculosis], encoded by accD6 (Rv2247) + accA3 (Rv3285)
   enzyme: acetyl-CoA carboxyltransferase [Chloroflexus aurantiacus], encoded by accD (Caur_1648) + accA (A9WBQ8)
   enzyme: acetyl-CoA carboxylase [Homo sapiens], encoded by ACC1 (Q13085); located in cytoskeleton, cytosol, mitochondrion, cytoplasm, nucleolus
   enzyme: acetyl CoA carboxytransferase [Acidianus brierleyi], encoded by accB (Q877I4) + accC (Q877I5) + pccB (Q877I3); activated by Mg2+ (allosteric); inhibited by (R)-methylmalonyl-CoA, succinyl-CoA, coenzyme A, malonyl-CoA
   enzyme: acetyl-CoA carboxyltransferase [Escherichia coli], encoded by accA (b0185) + accD (b2316); inhibited by dethiobiotin (noncompetitive), an acyl-[acyl-carrier protein], moiramide B (competitive), a pyrrolidine dione; located in cytosol
   enzyme: acetyl-CoA carboxytransferase [Metallosphaera sedula], encoded by Msed_1375 (A4YGI1) + Msed_0148 (A4YD23) + Msed_0147 (A4YD22)
2. malonyl-CoA + a soluble [acyl-carrier protein] => coenzyme A + a malonyl-[acp] (EC 2.3.1.39; MALONYL-COA-ACP-TRANSACYL-RXN)
   enzyme: malonyl CoA-acyl carrier protein transacylase [Homo sapiens], encoded by MCAT (Q8IVS2); located in mitochondrion, membrane
   enzyme: malonyl CoA-acyl carrier protein transacylase, mitochondrial [Saccharomyces cerevisiae], encoded by MCT1 (YOR221C)
   enzyme: [acyl-carrier protein] S-malonyltransferase, gene not recorded
   enzyme: malonyl-CoA:ACP transacylase, gene not recorded
   enzyme: [acyl-carrier-protein] S-malonyltransferase [Escherichia coli], encoded by fabD (b1092); inhibited by coenzyme A (competitive), p-chloromercuribenzoate, a malonyl-[acp] (competitive), iodoacetamide, acetyl-CoA (competitive), N-ethylmaleimide; located in cytosol
   enzyme: [acyl-carrier-protein] S-malonyltransferase, encoded by mmpC (Q8RL73)
   enzyme: [acyl-carrier-protein] S-malonyltransferase [Brassica napus], encoded by Fab D
   enzyme: [acyl-carrier-protein] S-malonyltransferase [Mycobacterium tuberculosis], encoded by fabD
3. acetyl-CoA + a malonyl-[acp] + H+ => an acetoacetyl-[acp] + coenzyme A + CO2 (EC 2.3.1.180; 2.3.1.180-RXN)
   enzyme: acetoacyl-[acp] synthase [Mycobacterium tuberculosis], encoded by fas (P95029)
   enzyme: β-ketoacyl-ACP synthase [Escherichia coli], encoded by fabH (b1091); inhibited by thiolactomycin, an acyl-[acyl-carrier protein] (competitive), an acyl-[acyl-carrier protein]; located in cytosol
   enzyme: β-ketoacyl-[acyl-carrier-protein] synthase [Pseudomonas aeruginosa], encoded by fabY (PA5174)
   enzyme: beta-ketoacyl-ACP synthase [Pisum sativum], encoded by KAS III

Genes (23): ACCD, CAC3, ACC2, accD6, accA3, accD, accA, ACC1, accB, accC, pccB, Msed_1375, Msed_0148, Msed_0147, MCAT, MCT1, fabD, mmpC, Fab D, fas, fabH, fabY, KAS III
